Lrrc4b (MGI:MGI:3027390)
GO-CAM causal activity model. Organism: Mus musculus.

Annotated activities:
- Lrrc4b has protein binding; input Dlg1 [physical interaction: PMID 16980967]
- Lrrc4b has protein binding; input Dlg2 [physical interaction: PMID 16980967]
- Lrrc4b has protein binding; input Dlg3 [physical interaction: PMID 16980967]
- Lrrc4b has protein binding; input Dlg4 [physical interaction: PMID 16980967]
Other statements:
- Lrrc4b (located in cerebellar mossy fiber) [direct assay: PMID 23791195]